Automatic matches of the figure's words to Homo sapiens gene names (unchecked): RELB, RELA, REL

Caption: Activation of NF-кB by the canonical and/or the noncanonical pathway. The canonical NF- кB-activating pathway depends on the phosphorylation of IкB-kinase (IKK) β. The phosphorylation and ubiquitination of IкBα translocate NF-кB into the nucleus. where it helps in the transcription of target genes. Many membrane-bound ligands involved in activating the NF-кB pathway act as effective upstream regulators and the IKK complex is the common upstream component of all NF-кB pathways. In contrast, the non-canonical pathway is NF-kB essential modulator (NEMO)-independent and depends on IKKα activation to induce the NF-kB/RelB activation complex, leading to the phosphorylation of p100 and the generation of p52/RelB complexes.
Paper: The Influence of Light on Reactive Oxygen Species and NF-кB in Disease Progression. Naresh Kumar Rajendran, et al. Antioxidants (Basel). 2019 Dec;8(12):640. PMC6943569, Figure 4
Pathway figure: Activation of NF-кB by the canonical and/or the noncanonical pathway
